MNXR122147: reaction in the MetaNetX namespace

Reaction: methanofuran d (MNXM149107) + 6 H2O (WATER) = (4-{4-[2-(gamma-L-glutamylamino)ethyl]phenoxymethyl}furan-2-yl)methanamine (MNXM726027) + 6 L-glutamate (MNXM741173)
Mass and charge balanced.

The same reaction in each source database:
- MetaCyc RXN-8123: (4-{4-[2-(gamma-L-glutamylamino)ethyl]phenoxymethyl}furan-2-yl)methanamine + 6 L-glutamate => methanofuran d + 6 H2O
- ModelSEED rxn45023: 6 L-Glutamate + 4-[N-gamma-L-glutamyl-)-p-(beta-aminoethyl)phenoxy-methyl]-2-(aminomethyl)furan = 6 H2O + methanofuran d
